Dnajc17 (MGI:MGI:1916658)
Organism: Mus musculus
Type: Gene Ontology causal activity model

Annotated activities:
- Dnajc17 acts causally upstream of or within negative regulation of transcription by RNA polymerase II [genetic interaction: PMID 20160132]
Other statements:
- Dnajc17 (located in cytoplasm) [sequence orthology: GO_REF:0000008]
- Dnajc17 (located in nucleus) [sequence orthology: GO_REF:0000008]